Causal activity model. Organism: Mus musculus.

1. activity of Iftap [PMID 30476139]
   occurs in: ciliary tip [PMID 30476139]
2. activity of Iftap [PMID 30476139]
   is causally upstream of or within transmembrane transport [PMID 30476139]
3. intraciliary transport particle A binding, enabled by Iftap [PMID 30476139]
4. protein binding, enabled by Iftap [PMID 30476139]
5. protein binding, enabled by Ift122 [PMID 30476139]

Gene products: Ift122, Iftap

Model: Ift122, Iftap mouse PMID:30476139